A compound

Properties:
* Formula: C17H26O3
* Exact mass: 278.1882
* Mol weight: 278.39

Classification:
* Lipids > PK  Polyketides > PK15 Phenolic lipids > PK1502 Alkyl catechols and derivatives
* Phytochemical compounds > Shikimate / acetate-malonate pathway derived compounds > Others > Zingiber derived compounds

Name of this compound: 6-Paradol
KEGG compound C10482
Also called: [6]-Paradol; 3-Decanone, 1-(4-hydroxy-3-methoxyphenyl)-

Cross-references:
* CAS: 27113-22-0
* PubChem: 12665
* ChEBI: 10137
* KNApSAcK: C00002764
* NIKKAJI: J129.700G
